# Atg3 (autophagy related 3)

Organism: Mus musculus
Source: PhosphoSitePlus regulatory sites

Modified sites with a known effect (1):
- Y203 phosphorylation: QTRTYDLyITYDKYY | domain Autophagy_act_C | function: protein degradation; molecular association, regulation; ubiquitination | process: cell growth, induced | protein binding: BAG3 (induced) | note: mitotic catastrophe | PMID 28103122

Protein type: Autophagy; EC 6.3.2.-; Ubiquitin conjugating system
UniProt: Q9CPX6
